Mechanism of estrogen improving brain function, regulating lipid metabolism and alleviating osteoporosis
Gut microbiota has the potential to improve health of menopausal women by regulating estrogen. Haiqiang Wang, et al. Front Endocrinol (Lausanne). 2025;16(NA). PMC12183514, F1

The mechanism of estrogen improving brain function, regulating lipid metabolism and alleviating osteoporosis. Estrogen is mainly secreted by the ovaries, In hepatocytes, estrogen binds to ERα, increasing FAβ-oxidation in mitochondria, reducing de novo lipogenesis, and reducing liver TG accumulation. Estrogen regulates gene transcription by interacting with nuclear receptors; activates different intracellular signal cascades through GPR30/GPER1 and regulates BDNF expression, protecting neurons; and regulates Neprilysin to degrade beta amyloid peptide (Aβ) and improve cognitive performance. Estrogen upregulates the bone morphogenetic protein (BMP) signaling pathway, stimulates osteoblasts to produce insulin-like growth factor I (IGF1) and transforming growth factor-β(TGFβ), promotes bone formation and remodeling; inhibits the expression of RANKL and IL-1, IL-6, TNF-α, promotes osteoprotegerin (OPG), thereby inhibiting the formation of osteoclasts. sharp arrows(→),stimulate; blunt arrows(⊥),inhibit; ↑, increase; ↓, decrease

Text mining of the figure suggests these Homo sapiens genes: BDNF, IGF1, TG
